MNXR147075: UDP-alpha-D-galactose:sn-glycerol-3-phosphate 2-alpha-D-galactosyltransferase

Reaction: UDP + H(+) + 2-(alpha-D-galactosyl)-sn-glycerol 3-phosphate = UDP-alpha-D-galactose + sn-glycerol 3-phosphate
Mass and charge balanced.
Compounds:
- UDP (MNXM1102128; chebi:58223), C9H11N2O12P2, charge -3, SMILES O=C1C=CN([C@@H]2O[C@H](COP(=O)([O-])OP(=O)([O-])[O-])[C@@H](O)[C@H]2O)C(=O)N1
- H(+) (MNXM1; mnx:PROTON), H, charge 1, SMILES [H+]
- 2-(alpha-D-galactosyl)-sn-glycerol 3-phosphate (MNXM4273; chebi:58169), C9H17O11P, charge -2, SMILES O=P([O-])([O-])OC[C@@H](CO)O[C@H]1O[C@H](CO)[C@H](O)[C@H](O)[C@H]1O
- UDP-alpha-D-galactose (MNXM1104754; chebi:66914), C15H22N2O17P2, charge -2, SMILES O=C1C=CN([C@@H]2O[C@H](COP(=O)([O-])OP(=O)([O-])O[C@H]3O[C@H](CO)[C@H](O)[C@H](O)[C@H]3O)[C@@H](O)[C@H]2O)C(=O)N1
- sn-glycerol 3-phosphate (MNXM66; chebi:57597), C3H7O6P, charge -2, SMILES O=P([O-])([O-])OC[C@H](O)CO
EC numbers: 2.4.1.137 (sn-glycerol-3-phosphate 2-alpha-galactosyltransferase)

The same reaction in each source database:
- KEGG R00853 (UDP-alpha-D-galactose:sn-glycerol-3-phosphate 2-alpha-D-galactosyltransferase): UDP-alpha-D-galactose + sn-Glycerol 3-phosphate <=> UDP + 2-(alpha-D-Galactosyl)-sn-glycerol 3-phosphate
- MetaCyc 2.4.1.137-RXN: UDP-alpha-D-galactose + sn-glycerol 3-phosphate => H+ + 2-(alpha-D-galactosyl)-sn-glycerol 3-phosphate + UDP
- Rhea 14285: sn-glycerol 3-phosphate + UDP-alpha-D-galactose = 2-(alpha-D-galactosyl)-sn-glycerol 3-phosphate + UDP + H(+)
- ModelSEED rxn00618 (UDP-galactose:sn-glycerol-3-phosphate 2-alpha-D-galactosyltransferase; FPS; R00853; UDP-alpha-D-galactose:sn-glycerol-3-phosphate 2-alpha-D-galactosyltransferase; UDP-galactose, sn-3-glycerol phosphate:1->2'; UDP-galactose:sn-glycerol-3-phosphate-2-D-galactosyl transferase; UDPgalactose:sn-glycerol-3-phosphate 2-alpha-D-galactosyltransferase; floridoside phosphate synthase; floridoside phosphate synthetase; floridoside-phosphate synthase; galactosyltransferase; sn-glycerol-3-phosphate 2-alpha-galactosyltransferase): UDP-galactose + Glycerol-3-phosphate = UDP + 2-(alpha-D-Galactosyl)-sn-glycerol 3-phosphate
- ModelSEED rxn42369: Glycerol-3-phosphate + UDP-D-galactopyranose = UDP + 2-(alpha-D-Galactosyl)-sn-glycerol 3-phosphate
